COIL: innate immunity interactions
Curated in InnateDB. Organism: Homo sapiens.

APP interacts with COIL (physical association). protein array, PMID 21832049
BYSL interacts with COIL (physical association). two hybrid, PMID 25416956